precorrin-4 C(11)-methyltransferase
Rhea reaction RHEA:22012

Enzyme classification: EC 2.1.1.133, precorrin-4 C(11)-methyltransferase
Equation: precorrin-4 + S-adenosyl-L-methionine = precorrin-5 + S-adenosyl-L-homocysteine
Participants:
- precorrin-4 [precorrin-4(8−)]: CHEBI:57769; formula C44H44N4O17, charge -8; SMILES CC(=O)C12N/C(=C\C3=NC(=C(CCC(=O)[O-])[C@]3(C)CC(=O)[O-])Cc3[nH]c(c(CCC(=O)[O-])c3CC(=O)[O-])CC3=NC1=C(CC(=O)[O-])[C@@]3(C)CCC(=O)[O-])[C@@H](CCC(=O)[O-])[C@]2(C)CC(=O)[O-]
- S-adenosyl-L-methionine [S-adenosyl-L-methionine zwitterion]: CHEBI:59789; formula C15H23N6O5S, charge 1; SMILES C[S+](CC[C@H]([NH3+])C(=O)[O-])C[C@H]1O[C@@H](n2cnc3c(N)ncnc32)[C@H](O)[C@@H]1O
- precorrin-5 [precorrin-5(7−)]: CHEBI:77871; formula C45H47N4O17, charge -7; SMILES CC(=O)C12N/C(=C\C3=[NH+]C(=C(CCC(=O)[O-])[C@]3(C)CC(=O)[O-])C[C@]3(C)N=C(CC4=NC1=C(CC(=O)[O-])[C@@]4(C)CCC(=O)[O-])C(CCC(=O)[O-])=C3CC(=O)[O-])[C@@H](CCC(=O)[O-])[C@]2(C)CC(=O)[O-]
- S-adenosyl-L-homocysteine [S-adenosyl-L-homocysteine zwitterion]: CHEBI:57856; formula C14H20N6O5S, charge 0; SMILES Nc1ncnc2c1ncn2[C@@H]1O[C@H](CSCC[C@H]([NH3+])C(=O)[O-])[C@@H](O)[C@H]1O
Reaction SMILES (left to right): CC(=O)C12N/C(=C\C3=NC(=C(CCC(=O)[O-])[C@]3(C)CC(=O)[O-])CC3=C(CC(=O)[O-])C(CCC(=O)[O-])=C(CC4=NC1=C(CC(=O)[O-])[C@@]4(C)CCC(=O)[O-])N3)[C@@H](CCC(=O)[O-])[C@]2(C)CC(=O)[O-].C[S+](CC[C@H]([NH3+])C(=O)[O-])C[C@H]1O[C@@H](N2C=NC3=C2N=CN=C3N)[C@H](O)[C@@H]1O>>CC(=O)C12N/C(=C\C3=[NH+]C(=C(CCC(=O)[O-])[C@]3(C)CC(=O)[O-])C[C@]3(C)N=C(CC4=NC1=C(CC(=O)[O-])[C@@]4(C)CCC(=O)[O-])C(CCC(=O)[O-])=C3CC(=O)[O-])[C@@H](CCC(=O)[O-])[C@]2(C)CC(=O)[O-].NC1=NC=NC2=C1N=CN2[C@@H]1O[C@H](CSCC[C@H]([NH3+])C(=O)[O-])[C@@H](O)[C@H]1O
Status: approved, chemically balanced.
Gene Ontology function: GO:0046026 precorrin-4 C11-methyltransferase activity
Cross-references: MetaCyc 2.1.1.133-RXN; KEGG R05181

Enzymes curated in Swiss-Prot (6 proteins, 6 organisms):
- Mycobacterium tuberculosis (strain ATCC 25618 / H37Rv): cobM, Precorrin-4 C(11)-methyltransferase (P9WGB1)
- Mycobacterium tuberculosis (strain CDC 1551 / Oshkosh): cobM, Precorrin-4 C(11)-methyltransferase (P9WGB0)
- Pseudomonas aeruginosa (strain ATCC 15692 / DSM 22644 / CIP 104116 / JCM 14847 / LMG 12228 / 1C / PRS 101 / PAO1): cobM, Precorrin-4 C(11)-methyltransferase (Q9HZP9)
- Rhodobacter capsulatus (strain ATCC BAA-309 / NBRC 16581 / SB1003): cobM, Precorrin-4 C(11)-methyltransferase (O68100)
- Rhodococcus erythropolis (Arthrobacter picolinophilus): cobM, Precorrin-4 C(11)-methyltransferase (Q53138)
- Sinorhizobium sp: cobM, Precorrin-4 C(11)-methyltransferase (P21922)

Literature: PMID:2211521, PMID:8501034
